# (deoxyribonucleotide)n:5'-phospho-(deoxyribonucleotide)m ligase (AMP-forming)
KEGG reaction R00381

## Equation
ATP + DNA(n) + 5'-Phospho-DNA(m) <=> AMP + Diphosphate + DNA(n+m)

## Compounds
ATP (C00002, C10H16N5O13P3)
Diphosphate (C00013, H4P2O7)
AMP (C00020, C10H14N5O7P)
DNA (C00039, C10H17O8PR2(C5H8O5PR)n)
5'-Phospho-DNA (C02128, C10H18O11P2R2(C5H8O5PR)n)

## Substrate-product pairs
DNA / 5'-Phospho-DNA (RC00005)

## Enzymes
DNA ligase (ATP) (EC 6.5.1.1)
DNA ligase (ATP or NAD+) (EC 6.5.1.6)
DNA ligase (ATP, ADP or GTP) (EC 6.5.1.7)

## Orthologs
bifunctional non-homologous end joining protein LigD (ligD, K01971)
DNA/RNA ligase (K07468)
DNA ligase 1 (LIG1, K10747): human LIG1; budding yeast CDC9; Arabidopsis LIG1, AT1G49250
DNA ligase 3 (LIG3, K10776): human LIG3
DNA ligase 4 (LIG4, DNL4, K10777): human LIG4; budding yeast DNL4; Arabidopsis ATLIG4
